Regulon: T-box(Gly) regulon
Species: Staphylococcus carnosus subsp. carnosus TM300
Database: RegPrecise 3
Biological process: Amino acid metabolism
Effector: Gly-tRNA
Regulator family: RF00230
Regulog: T-box(Gly) - Staphylococcaceae
Regulator type: RNA regulatory element
Size: 1 genes in 1 operons
Method: comparative genomics reconstruction; positions are relative to the first gene's start codon

Regulated operons:
Operon glyS
  Element: TAATAATTTAAGCGA... at -151 (score 20.7)
  glyS (Sca_1187): Glycyl-tRNA synthetase (EC 6.1.1.14)
